# Dimetofrine (INN)
KEGG drug D07149

Properties
  Formula: C11H17NO4
  Exact mass: 227.1158
  Mol weight: 227.26

Efficacy
  Cardiotonic

Interactions
  Drug interaction

Class
  Cardiovascular agent
  DG01703  Cardiotonic
  DG01699  Catecholamine cardiotonic

Classification
  Anatomical Therapeutic Chemical (ATC) classification > C CARDIOVASCULAR SYSTEM > C01 CARDIAC THERAPY > C01C CARDIAC STIMULANTS EXCL. CARDIAC GLYCOSIDES > C01CA Adrenergic and dopaminergic agents > C01CA12 Dimetofrine
  Drug groups > Cardiovascular agent > DG01703  Cardiotonic > DG01699  Catecholamine cardiotonic

Comment
  Catecholamine derivative
  ATC code: C01CA12

Cross-references
  CAS: 22950-29-4
  PubChem: 51091488
  LigandBox: D07149
  J-GLOBAL: J11.469C
